# Betamethasone acetate and betamethasone sodium phosphate
KEGG drug D04446
Also called: Celestone soluspan (TN); Rinderon (TN)

[Properties]
  Component: Betamethasone acetate, Betamethasone sodium phosphate

[Efficacy]
  Anti-inflammatory

[Metabolism]
  Enzyme: CYP3A4

[Class]
  Metabolizing enzyme substrate
  DG01633  CYP3A/CYP3A4 substrate
  DG02913  CYP3A4 substrate

[Classification]
  USP drug classification > Hormonal Agents, Stimulant/Replacement/Modifying (Adrenal) > Betamethasone Acetate/ Betamethasone Sodium Phosphate
  Therapeutic category of drugs in Japan > 2  Agents affecting individual organs > 24  Hormones > 245  Adrenal hormone preparations > 2454  Fluorinated adrenocorticotropic hormones
  Drug groups > Metabolizing enzyme substrate > DG01633  CYP3A/CYP3A4 substrate > DG02913  CYP3A4 substrate
  Drug metabolizing enzymes and transporters [br08309.html] > Drug metabolizing enzymes

[Comment]
  Therapeutic category: 2454
  Product: D04446<JP/US>

[Cross-references]
  PubChem: 17398107
  » Japanese version   » Back
